Curated chemical-gene interactions, Comparative Toxicogenomics Database
Organism: Mesocricetus auratus

Effects on cell and tissue processes:
- the compound results in increased lipid catabolic process, in Adipocytes, White (PMID 10344530)

Compound: disodium (R,R)-5-(2-((2-(3-chlorophenyl)-2-hydroxyethyl)-amino)propyl)-1,3-benzodioxole-2,3-dicarboxylate (MeSH C076126)
